MNXR147233: Acyl-CoA:1-acyl-sn-glycero-3-phosphocholine O-acyltransferase

Reaction: Lecithin + CoA = 2-Lysolecithin + Acyl-CoA
Not balanced or not checked.
EC numbers: 2.3.1.23 (1-acylglycerophosphocholine O-acyltransferase)

The same reaction in each source database:
- ModelSEED rxn05968 (Acyl-CoA:1-acyl-sn-glycero-3-phosphocholine O-acyltransferase; R01318): 2-Lysolecithin + Acyl-CoA = CoA + Lecithin
